Curated chemical-gene interactions, Comparative Toxicogenomics Database (part 9 of 31)
Organism: Homo sapiens

- [INS protein co-treated with Dexamethasone co-treated with 1-Methyl-3-isobutylxanthine co-treated with the compound co-treated with bisphenol S] results in decreased expression of EBLN2 mRNA (PMID 28628672)
- [INS protein co-treated with Dexamethasone co-treated with 1-Methyl-3-isobutylxanthine co-treated with the compound co-treated with bisphenol A] results in decreased expression of ECHDC1 mRNA (PMID 28628672)
- [INS protein co-treated with Dexamethasone co-treated with 1-Methyl-3-isobutylxanthine co-treated with the compound co-treated with bisphenol A] results in increased expression of ECM2 mRNA (PMID 28628672)
- [INS protein co-treated with Dexamethasone co-treated with 1-Methyl-3-isobutylxanthine co-treated with the compound co-treated with bisphenol A] results in increased expression of EDA mRNA (PMID 28628672)
- [INS protein co-treated with Dexamethasone co-treated with 1-Methyl-3-isobutylxanthine co-treated with the compound co-treated with bisphenol F] results in decreased expression of EDARADD mRNA (PMID 28628672)
- [INS protein co-treated with Dexamethasone co-treated with 1-Methyl-3-isobutylxanthine co-treated with the compound co-treated with bisphenol F] results in increased expression of EDC3 mRNA (PMID 28628672)
- [INS protein co-treated with Dexamethasone co-treated with 1-Methyl-3-isobutylxanthine co-treated with the compound co-treated with bisphenol F] results in decreased expression of EDEM1 mRNA (PMID 28628672)
- [INS protein co-treated with Dexamethasone co-treated with 1-Methyl-3-isobutylxanthine co-treated with the compound co-treated with bisphenol A] results in increased expression of EDEM2 mRNA (PMID 28628672)
- [INS protein co-treated with Dexamethasone co-treated with 1-Methyl-3-isobutylxanthine co-treated with the compound co-treated with bisphenol F] results in increased expression of EDEM2 mRNA (PMID 28628672)
- [INS protein co-treated with Dexamethasone co-treated with 1-Methyl-3-isobutylxanthine co-treated with the compound co-treated with bisphenol A] results in increased expression of EDEM3 mRNA (PMID 28628672)
- BQ 788 inhibits the reaction [EDN1 protein results in decreased activity of the compound] (PMID 12906840)
- cyclo(Trp-Asp-Pro-Val-Leu) inhibits the reaction [EDN1 protein results in decreased activity of the compound] (PMID 12906840)
- EDN1 protein results in decreased activity of the compound (PMID 12906840)
- the compound inhibits the reaction [IL1B results in increased activity of EDNRB] (PMID 12126971)
- [INS protein co-treated with Dexamethasone co-treated with 1-Methyl-3-isobutylxanthine co-treated with the compound co-treated with bisphenol A] results in increased expression of EDNRB mRNA (PMID 28628672)
- [INS protein co-treated with Dexamethasone co-treated with 1-Methyl-3-isobutylxanthine co-treated with the compound] results in increased expression of EDNRB mRNA (PMID 28628672)
- [INS protein co-treated with Dexamethasone co-treated with 1-Methyl-3-isobutylxanthine co-treated with the compound co-treated with bisphenol F] results in decreased expression of EEF1A1 mRNA (PMID 28628672)
- [INS protein co-treated with Dexamethasone co-treated with 1-Methyl-3-isobutylxanthine co-treated with the compound co-treated with bisphenol F] results in decreased expression of EEF1A1P22 mRNA (PMID 28628672)
- [INS protein co-treated with Dexamethasone co-treated with 1-Methyl-3-isobutylxanthine co-treated with the compound co-treated with bisphenol F] results in decreased expression of EEF1B2 mRNA (PMID 28628672)
- [INS protein co-treated with Dexamethasone co-treated with 1-Methyl-3-isobutylxanthine co-treated with the compound co-treated with bisphenol A] results in decreased expression of EEF2 mRNA (PMID 28628672)
- [INS protein co-treated with Dexamethasone co-treated with 1-Methyl-3-isobutylxanthine co-treated with the compound co-treated with bisphenol F] results in decreased expression of EEF2 mRNA (PMID 28628672)
- [INS protein co-treated with Dexamethasone co-treated with 1-Methyl-3-isobutylxanthine co-treated with the compound co-treated with bisphenol S] results in decreased expression of EEF2 mRNA (PMID 28628672)
- [INS protein co-treated with Dexamethasone co-treated with 1-Methyl-3-isobutylxanthine co-treated with the compound co-treated with bisphenol S] results in increased expression of EFEMP1 mRNA (PMID 28628672)
- [INS protein co-treated with Dexamethasone co-treated with 1-Methyl-3-isobutylxanthine co-treated with the compound co-treated with bisphenol A] results in increased expression of EFNB1 mRNA (PMID 28628672)
- [INS protein co-treated with Dexamethasone co-treated with 1-Methyl-3-isobutylxanthine co-treated with the compound co-treated with bisphenol F] results in increased expression of EFNB1 mRNA (PMID 28628672)
- [INS protein co-treated with Dexamethasone co-treated with 1-Methyl-3-isobutylxanthine co-treated with the compound co-treated with bisphenol A] results in increased expression of EFS mRNA (PMID 28628672)
- [INS protein co-treated with Dexamethasone co-treated with 1-Methyl-3-isobutylxanthine co-treated with the compound co-treated with bisphenol A] results in decreased expression of EFTUD2 mRNA (PMID 28628672)
- the compound inhibits the reaction [EGF protein affects the localization of PTK2 protein] (PMID 12037131)
- the compound inhibits the reaction [EGF protein results in increased phosphorylation of PTK2 protein] (PMID 12037131)
- the compound promotes the reaction [Hydrocortisone inhibits the reaction [EGF protein results in increased abundance of Dinoprostone]] (PMID 17805209)
- [INS protein co-treated with Dexamethasone co-treated with 1-Methyl-3-isobutylxanthine co-treated with the compound co-treated with bisphenol A] results in increased expression of EGFLAM mRNA (PMID 28628672)
- [INS protein co-treated with Dexamethasone co-treated with 1-Methyl-3-isobutylxanthine co-treated with the compound co-treated with bisphenol F] results in increased expression of EGFLAM mRNA (PMID 28628672)
- the compound inhibits the reaction [VEGFA protein results in increased expression of EGR1 mRNA] (PMID 11595463)
- the compound inhibits the reaction [VEGFA protein results in increased expression of EGR1 protein] (PMID 11595463)
- [INS protein co-treated with Dexamethasone co-treated with 1-Methyl-3-isobutylxanthine co-treated with the compound co-treated with bisphenol S] results in decreased expression of EHBP1 mRNA (PMID 28628672)
- [INS protein co-treated with Dexamethasone co-treated with 1-Methyl-3-isobutylxanthine co-treated with the compound co-treated with bisphenol F] results in increased expression of EID2 mRNA (PMID 28628672)
- [INS protein co-treated with Dexamethasone co-treated with 1-Methyl-3-isobutylxanthine co-treated with the compound co-treated with bisphenol A] results in decreased expression of EID3 mRNA (PMID 28628672)
- [INS protein co-treated with Dexamethasone co-treated with 1-Methyl-3-isobutylxanthine co-treated with the compound co-treated with bisphenol S] results in decreased expression of EID3 mRNA (PMID 28628672)
- [INS protein co-treated with Dexamethasone co-treated with 1-Methyl-3-isobutylxanthine co-treated with the compound co-treated with bisphenol F] results in increased expression of EIF1AD mRNA (PMID 28628672)
- [INS protein co-treated with Dexamethasone co-treated with 1-Methyl-3-isobutylxanthine co-treated with the compound co-treated with bisphenol F] results in decreased expression of EIF2B5 mRNA (PMID 28628672)
- [INS protein co-treated with Dexamethasone co-treated with 1-Methyl-3-isobutylxanthine co-treated with the compound co-treated with bisphenol F] results in decreased expression of EIF3A mRNA (PMID 28628672)
- [INS protein co-treated with Dexamethasone co-treated with 1-Methyl-3-isobutylxanthine co-treated with the compound co-treated with bisphenol S] results in decreased expression of EIF3A mRNA (PMID 28628672)
- [INS protein co-treated with Dexamethasone co-treated with 1-Methyl-3-isobutylxanthine co-treated with the compound co-treated with bisphenol F] results in decreased expression of EIF3L mRNA (PMID 28628672)
- [INS protein co-treated with Dexamethasone co-treated with 1-Methyl-3-isobutylxanthine co-treated with the compound co-treated with bisphenol F] results in increased expression of EIF4E mRNA (PMID 28628672)
- [INS protein co-treated with Dexamethasone co-treated with 1-Methyl-3-isobutylxanthine co-treated with the compound co-treated with bisphenol F] results in increased expression of EIF4EBP2 mRNA (PMID 28628672)
- [INS protein co-treated with Dexamethasone co-treated with 1-Methyl-3-isobutylxanthine co-treated with the compound co-treated with bisphenol F] results in increased expression of EIF4ENIF1 mRNA (PMID 28628672)
- [INS protein co-treated with Dexamethasone co-treated with 1-Methyl-3-isobutylxanthine co-treated with the compound co-treated with bisphenol A] results in decreased expression of EIF4G1 mRNA (PMID 28628672)
- [INS protein co-treated with Dexamethasone co-treated with 1-Methyl-3-isobutylxanthine co-treated with the compound co-treated with bisphenol F] results in decreased expression of EIF4G1 mRNA (PMID 28628672)
- [INS protein co-treated with Dexamethasone co-treated with 1-Methyl-3-isobutylxanthine co-treated with the compound co-treated with bisphenol S] results in decreased expression of EIF4G1 mRNA (PMID 28628672)
- [INS protein co-treated with Dexamethasone co-treated with 1-Methyl-3-isobutylxanthine co-treated with the compound co-treated with bisphenol F] results in decreased expression of EIF4G2 mRNA (PMID 28628672)
- [INS protein co-treated with Dexamethasone co-treated with 1-Methyl-3-isobutylxanthine co-treated with the compound co-treated with bisphenol F] results in decreased expression of EIF4H mRNA (PMID 28628672)
- [INS protein co-treated with Dexamethasone co-treated with 1-Methyl-3-isobutylxanthine co-treated with the compound co-treated with bisphenol A] results in decreased expression of EIF5A2 mRNA (PMID 28628672)
- [INS protein co-treated with Dexamethasone co-treated with 1-Methyl-3-isobutylxanthine co-treated with the compound co-treated with bisphenol A] results in decreased expression of EIF6 mRNA (PMID 28628672)
- [INS protein co-treated with Dexamethasone co-treated with 1-Methyl-3-isobutylxanthine co-treated with the compound co-treated with bisphenol F] results in decreased expression of EIF6 mRNA (PMID 28628672)
- [INS protein co-treated with Dexamethasone co-treated with 1-Methyl-3-isobutylxanthine co-treated with the compound co-treated with bisphenol A] results in increased expression of ELAC1 mRNA (PMID 28628672)
- [INS protein co-treated with Dexamethasone co-treated with 1-Methyl-3-isobutylxanthine co-treated with the compound co-treated with bisphenol F] results in increased expression of ELAC1 mRNA (PMID 28628672)
- [INS protein co-treated with Dexamethasone co-treated with 1-Methyl-3-isobutylxanthine co-treated with the compound co-treated with bisphenol A] results in increased expression of ELANE mRNA (PMID 28628672)
- [INS protein co-treated with Dexamethasone co-treated with 1-Methyl-3-isobutylxanthine co-treated with the compound co-treated with bisphenol A] results in increased expression of ELAPOR2 mRNA (PMID 28628672)
- [INS protein co-treated with Dexamethasone co-treated with 1-Methyl-3-isobutylxanthine co-treated with the compound co-treated with bisphenol F] results in increased expression of ELAPOR2 mRNA (PMID 28628672)
- [INS protein co-treated with Dexamethasone co-treated with 1-Methyl-3-isobutylxanthine co-treated with the compound co-treated with bisphenol S] results in increased expression of ELAPOR2 mRNA (PMID 28628672)
- [INS protein co-treated with Dexamethasone co-treated with 1-Methyl-3-isobutylxanthine co-treated with the compound co-treated with bisphenol F] results in decreased expression of ELMO2 mRNA (PMID 28628672)
- [INS protein co-treated with Dexamethasone co-treated with 1-Methyl-3-isobutylxanthine co-treated with the compound co-treated with bisphenol S] results in decreased expression of ELMO2 mRNA (PMID 28628672)
- [INS protein co-treated with Dexamethasone co-treated with 1-Methyl-3-isobutylxanthine co-treated with the compound co-treated with bisphenol A] results in increased expression of ELMOD2 mRNA (PMID 28628672)
- [INS protein co-treated with Dexamethasone co-treated with 1-Methyl-3-isobutylxanthine co-treated with the compound] results in increased expression of ELOVL5 mRNA (PMID 28628672)
- [INS protein co-treated with Dexamethasone co-treated with 1-Methyl-3-isobutylxanthine co-treated with the compound co-treated with bisphenol F] results in decreased expression of ELOVL6 mRNA (PMID 28628672)
- [INS protein co-treated with Dexamethasone co-treated with 1-Methyl-3-isobutylxanthine co-treated with the compound co-treated with bisphenol S] results in increased expression of ELP4 mRNA (PMID 28628672)
- [INS protein co-treated with Dexamethasone co-treated with 1-Methyl-3-isobutylxanthine co-treated with the compound co-treated with bisphenol S] results in decreased expression of EMC1 mRNA (PMID 28628672)
- [INS protein co-treated with Dexamethasone co-treated with 1-Methyl-3-isobutylxanthine co-treated with the compound co-treated with bisphenol A] results in decreased expression of EMC3-AS1 mRNA (PMID 28628672)
- [INS protein co-treated with Dexamethasone co-treated with 1-Methyl-3-isobutylxanthine co-treated with the compound co-treated with bisphenol S] results in decreased expression of EMC3-AS1 mRNA (PMID 28628672)
- [INS protein co-treated with Dexamethasone co-treated with 1-Methyl-3-isobutylxanthine co-treated with the compound co-treated with bisphenol S] results in increased expression of EMC9 mRNA (PMID 28628672)
- [INS protein co-treated with Dexamethasone co-treated with 1-Methyl-3-isobutylxanthine co-treated with the compound co-treated with bisphenol S] results in increased expression of EMG1 mRNA (PMID 28628672)
- [INS protein co-treated with Dexamethasone co-treated with 1-Methyl-3-isobutylxanthine co-treated with the compound co-treated with bisphenol A] results in decreased expression of EML4 mRNA (PMID 28628672)
- [INS protein co-treated with Dexamethasone co-treated with 1-Methyl-3-isobutylxanthine co-treated with the compound co-treated with bisphenol A] results in increased expression of EMP2 mRNA (PMID 28628672)
- [INS protein co-treated with Dexamethasone co-treated with 1-Methyl-3-isobutylxanthine co-treated with the compound co-treated with bisphenol A] results in increased expression of EMX2 mRNA (PMID 28628672)
- [INS protein co-treated with Dexamethasone co-treated with 1-Methyl-3-isobutylxanthine co-treated with the compound co-treated with bisphenol A] results in increased expression of EMX2OS mRNA (PMID 28628672)
- [INS protein co-treated with Dexamethasone co-treated with 1-Methyl-3-isobutylxanthine co-treated with the compound co-treated with bisphenol F] results in increased expression of EN1 mRNA (PMID 28628672)
- [INS protein co-treated with Dexamethasone co-treated with 1-Methyl-3-isobutylxanthine co-treated with the compound co-treated with bisphenol S] results in increased expression of EN1 mRNA (PMID 28628672)
- [INS protein co-treated with Dexamethasone co-treated with 1-Methyl-3-isobutylxanthine co-treated with the compound co-treated with bisphenol A] results in decreased expression of ENO1 mRNA (PMID 28628672)
- [INS protein co-treated with Dexamethasone co-treated with 1-Methyl-3-isobutylxanthine co-treated with the compound co-treated with bisphenol S] results in increased expression of ENO2 mRNA (PMID 28628672)
- [INS protein co-treated with Dexamethasone co-treated with 1-Methyl-3-isobutylxanthine co-treated with the compound co-treated with bisphenol S] results in decreased expression of ENO3 mRNA (PMID 28628672)
- [INS protein co-treated with Dexamethasone co-treated with 1-Methyl-3-isobutylxanthine co-treated with the compound co-treated with bisphenol A] results in increased expression of ENPP1 mRNA (PMID 28628672)
- [INS protein co-treated with Dexamethasone co-treated with 1-Methyl-3-isobutylxanthine co-treated with the compound co-treated with bisphenol F] results in increased expression of ENPP1 mRNA (PMID 28628672)
- [INS protein co-treated with Dexamethasone co-treated with 1-Methyl-3-isobutylxanthine co-treated with the compound] results in increased expression of ENPP1 mRNA (PMID 28628672)
- [INS protein co-treated with Dexamethasone co-treated with 1-Methyl-3-isobutylxanthine co-treated with the compound co-treated with bisphenol A] results in decreased expression of ENPP2 mRNA (PMID 28628672)
- [INS protein co-treated with Dexamethasone co-treated with 1-Methyl-3-isobutylxanthine co-treated with the compound co-treated with bisphenol F] results in decreased expression of ENPP2 mRNA (PMID 28628672)
- [INS protein co-treated with Dexamethasone co-treated with 1-Methyl-3-isobutylxanthine co-treated with the compound co-treated with bisphenol A] results in increased expression of ENTPD4 mRNA (PMID 28628672)
- [INS protein co-treated with Dexamethasone co-treated with 1-Methyl-3-isobutylxanthine co-treated with the compound co-treated with bisphenol A] results in decreased expression of ENTPD6 mRNA (PMID 28628672)
- [INS protein co-treated with Dexamethasone co-treated with 1-Methyl-3-isobutylxanthine co-treated with the compound co-treated with bisphenol F] results in decreased expression of ENTPD6 mRNA (PMID 28628672)
- [INS protein co-treated with Dexamethasone co-treated with 1-Methyl-3-isobutylxanthine co-treated with the compound co-treated with bisphenol S] results in increased expression of ENY2 mRNA (PMID 28628672)
- [INS protein co-treated with Dexamethasone co-treated with 1-Methyl-3-isobutylxanthine co-treated with the compound co-treated with bisphenol F] results in decreased expression of EOGT mRNA (PMID 28628672)
- [INS protein co-treated with Dexamethasone co-treated with 1-Methyl-3-isobutylxanthine co-treated with the compound co-treated with bisphenol A] results in decreased expression of EP400 mRNA (PMID 28628672)
- [INS protein co-treated with Dexamethasone co-treated with 1-Methyl-3-isobutylxanthine co-treated with the compound co-treated with bisphenol F] results in decreased expression of EP400 mRNA (PMID 28628672)
- [INS protein co-treated with Dexamethasone co-treated with 1-Methyl-3-isobutylxanthine co-treated with the compound co-treated with bisphenol S] results in decreased expression of EP400 mRNA (PMID 28628672)
- [INS protein co-treated with Dexamethasone co-treated with 1-Methyl-3-isobutylxanthine co-treated with the compound co-treated with bisphenol S] results in increased expression of EPB41L1 mRNA (PMID 28628672)
- [INS protein co-treated with Dexamethasone co-treated with 1-Methyl-3-isobutylxanthine co-treated with the compound co-treated with bisphenol A] results in increased expression of EPB41L4B mRNA (PMID 28628672)
- [INS protein co-treated with Dexamethasone co-treated with 1-Methyl-3-isobutylxanthine co-treated with the compound co-treated with bisphenol A] results in increased expression of EPC1 mRNA (PMID 28628672)
- [INS protein co-treated with Dexamethasone co-treated with 1-Methyl-3-isobutylxanthine co-treated with the compound co-treated with bisphenol S] results in decreased expression of EPHA4 mRNA (PMID 28628672)
- [INS protein co-treated with Dexamethasone co-treated with 1-Methyl-3-isobutylxanthine co-treated with the compound co-treated with bisphenol A] results in increased expression of EPHB6 mRNA (PMID 28628672)
- [INS protein co-treated with Dexamethasone co-treated with 1-Methyl-3-isobutylxanthine co-treated with the compound co-treated with bisphenol F] results in increased expression of EPHB6 mRNA (PMID 28628672)
- [INS protein co-treated with Dexamethasone co-treated with 1-Methyl-3-isobutylxanthine co-treated with the compound co-treated with bisphenol A] results in increased expression of EPHX1 mRNA (PMID 28628672)
- [INS protein co-treated with Dexamethasone co-treated with 1-Methyl-3-isobutylxanthine co-treated with the compound co-treated with bisphenol F] results in increased expression of EPHX1 mRNA (PMID 28628672)
- [INS protein co-treated with Dexamethasone co-treated with 1-Methyl-3-isobutylxanthine co-treated with the compound co-treated with bisphenol S] results in increased expression of EPHX1 mRNA (PMID 28628672)
- [INS protein co-treated with Dexamethasone co-treated with 1-Methyl-3-isobutylxanthine co-treated with the compound co-treated with bisphenol F] results in decreased expression of EPS8 mRNA (PMID 28628672)
- [INS protein co-treated with Dexamethasone co-treated with 1-Methyl-3-isobutylxanthine co-treated with the compound co-treated with bisphenol S] results in decreased expression of EPS8 mRNA (PMID 28628672)
- [INS protein co-treated with Dexamethasone co-treated with 1-Methyl-3-isobutylxanthine co-treated with the compound co-treated with bisphenol F] results in increased expression of ERAL1 mRNA (PMID 28628672)
- [INS protein co-treated with Dexamethasone co-treated with 1-Methyl-3-isobutylxanthine co-treated with the compound co-treated with bisphenol F] results in increased expression of ERBB2 mRNA (PMID 28628672)
- [INS protein co-treated with Dexamethasone co-treated with 1-Methyl-3-isobutylxanthine co-treated with the compound co-treated with bisphenol A] results in increased expression of ERCC4 mRNA (PMID 28628672)
- [INS protein co-treated with Dexamethasone co-treated with 1-Methyl-3-isobutylxanthine co-treated with the compound co-treated with bisphenol F] results in increased expression of ERCC4 mRNA (PMID 28628672)
- [INS protein co-treated with Dexamethasone co-treated with 1-Methyl-3-isobutylxanthine co-treated with the compound co-treated with bisphenol F] results in increased expression of ERH mRNA (PMID 28628672)
- [INS protein co-treated with Dexamethasone co-treated with 1-Methyl-3-isobutylxanthine co-treated with the compound co-treated with bisphenol F] results in increased expression of ERI3 mRNA (PMID 28628672)
- [INS protein co-treated with Dexamethasone co-treated with 1-Methyl-3-isobutylxanthine co-treated with the compound co-treated with bisphenol F] results in increased expression of ERLIN2 mRNA (PMID 28628672)
- [INS protein co-treated with Dexamethasone co-treated with 1-Methyl-3-isobutylxanthine co-treated with the compound co-treated with bisphenol F] results in decreased expression of ERMARD mRNA (PMID 28628672)
- the compound results in increased expression of and results in increased phosphorylation of ERN1 protein (PMID 32535746)
- [INS protein co-treated with Dexamethasone co-treated with 1-Methyl-3-isobutylxanthine co-treated with the compound co-treated with bisphenol S] results in increased expression of ERO1A mRNA (PMID 28628672)
- [INS protein co-treated with Dexamethasone co-treated with 1-Methyl-3-isobutylxanthine co-treated with the compound co-treated with bisphenol A] results in increased expression of ERP29 mRNA (PMID 28628672)
- [INS protein co-treated with Dexamethasone co-treated with 1-Methyl-3-isobutylxanthine co-treated with the compound co-treated with bisphenol A] results in decreased expression of ESYT1 mRNA (PMID 28628672)
- [INS protein co-treated with Dexamethasone co-treated with 1-Methyl-3-isobutylxanthine co-treated with the compound co-treated with bisphenol F] results in decreased expression of ETFA mRNA (PMID 28628672)
- [INS protein co-treated with Dexamethasone co-treated with 1-Methyl-3-isobutylxanthine co-treated with the compound co-treated with bisphenol A] results in decreased expression of ETS2 mRNA (PMID 28628672)
- [INS protein co-treated with Dexamethasone co-treated with 1-Methyl-3-isobutylxanthine co-treated with the compound co-treated with bisphenol S] results in increased expression of ETV5 mRNA (PMID 28628672)
- [INS protein co-treated with Dexamethasone co-treated with 1-Methyl-3-isobutylxanthine co-treated with the compound co-treated with bisphenol A] results in decreased expression of EVA1A mRNA (PMID 28628672)
- [INS protein co-treated with Dexamethasone co-treated with 1-Methyl-3-isobutylxanthine co-treated with the compound co-treated with bisphenol S] results in decreased expression of EVA1A mRNA (PMID 28628672)
- [INS protein co-treated with Dexamethasone co-treated with 1-Methyl-3-isobutylxanthine co-treated with the compound] results in decreased expression of EVA1A mRNA (PMID 28628672)
- [INS protein co-treated with Dexamethasone co-treated with 1-Methyl-3-isobutylxanthine co-treated with the compound co-treated with bisphenol A] results in increased expression of EVI2A mRNA (PMID 28628672)
- [INS protein co-treated with Dexamethasone co-treated with 1-Methyl-3-isobutylxanthine co-treated with the compound co-treated with bisphenol F] results in decreased expression of EXOC3 mRNA (PMID 28628672)
- [INS protein co-treated with Dexamethasone co-treated with 1-Methyl-3-isobutylxanthine co-treated with the compound co-treated with bisphenol S] results in decreased expression of EXOC3 mRNA (PMID 28628672)
- [INS protein co-treated with Dexamethasone co-treated with 1-Methyl-3-isobutylxanthine co-treated with the compound co-treated with bisphenol S] results in decreased expression of EXOC7 mRNA (PMID 28628672)
- [INS protein co-treated with Dexamethasone co-treated with 1-Methyl-3-isobutylxanthine co-treated with the compound co-treated with bisphenol A] results in increased expression of EXOC8 mRNA (PMID 28628672)
- [INS protein co-treated with Dexamethasone co-treated with 1-Methyl-3-isobutylxanthine co-treated with the compound co-treated with bisphenol F] results in increased expression of EXOC8 mRNA (PMID 28628672)
- [INS protein co-treated with Dexamethasone co-treated with 1-Methyl-3-isobutylxanthine co-treated with the compound co-treated with bisphenol S] results in increased expression of EXOC8 mRNA (PMID 28628672)
- [INS protein co-treated with Dexamethasone co-treated with 1-Methyl-3-isobutylxanthine co-treated with the compound co-treated with bisphenol F] results in increased expression of EXOSC3 mRNA (PMID 28628672)
- [INS protein co-treated with Dexamethasone co-treated with 1-Methyl-3-isobutylxanthine co-treated with the compound co-treated with bisphenol F] results in increased expression of EXT2 mRNA (PMID 28628672)
- [INS protein co-treated with Dexamethasone co-treated with 1-Methyl-3-isobutylxanthine co-treated with the compound co-treated with bisphenol A] results in increased expression of EYA3 mRNA (PMID 28628672)
- [INS protein co-treated with Dexamethasone co-treated with 1-Methyl-3-isobutylxanthine co-treated with the compound co-treated with bisphenol A] results in increased expression of F11R mRNA (PMID 28628672)
- the compound inhibits the reaction [F2 protein results in increased abundance of Thromboxane A2 metabolite] (PMID 10027849)
- the compound inhibits the reaction [F2 protein results in increased abundance of Thromboxane B2] (PMID 10027849)
- the compound inhibits the reaction [F2RL1 protein results in increased transport of Chlorides] (PMID 11804840)
- the compound promotes the reaction [cangrelor results in decreased expression of and results in decreased activity of F3 protein] (PMID 20200314)
- the compound results in decreased expression of and results in decreased activity of F3 protein (PMID 20200314)
- [INS protein co-treated with Dexamethasone co-treated with 1-Methyl-3-isobutylxanthine co-treated with the compound co-treated with bisphenol S] results in decreased expression of F8A1 mRNA (PMID 28628672)
- [Bismuth affects the susceptibility to [INS protein co-treated with Dexamethasone co-treated with the compound co-treated with 1-Methyl-3-isobutylxanthine]] which results in decreased expression of FABP4 mRNA (PMID 34560244)
- cordycepin inhibits the reaction [[Dexamethasone co-treated with Insulin co-treated with the compound co-treated with 1-Methyl-3-isobutylxanthine] results in increased expression of FABP4 mRNA] (PMID 34575692)
- [Dexamethasone co-treated with Insulin co-treated with the compound co-treated with 1-Methyl-3-isobutylxanthine] results in increased expression of FABP4 mRNA (PMID 34575692)
- [INS protein co-treated with Dexamethasone co-treated with 1-Methyl-3-isobutylxanthine co-treated with the compound] results in increased expression of FABP4 mRNA (PMID 28628672)
- [Rosiglitazone co-treated with 1-Methyl-3-isobutylxanthine co-treated with Dexamethasone co-treated with the compound co-treated with INS protein] results in increased expression of FABP4 mRNA (PMID 23086663)
- T 0070907 inhibits the reaction [[Rosiglitazone co-treated with 1-Methyl-3-isobutylxanthine co-treated with Dexamethasone co-treated with the compound co-treated with INS protein] results in increased expression of FABP4 mRNA] (PMID 23086663)
- T 0070907 inhibits the reaction [[triflumizol co-treated with 1-Methyl-3-isobutylxanthine co-treated with Dexamethasone co-treated with the compound co-treated with INS protein] results in increased expression of FABP4 mRNA] (PMID 23086663)
- [triflumizol co-treated with 1-Methyl-3-isobutylxanthine co-treated with Dexamethasone co-treated with the compound co-treated with INS protein] results in increased expression of FABP4 mRNA (PMID 23086663)
- [INS protein co-treated with Dexamethasone co-treated with 1-Methyl-3-isobutylxanthine co-treated with the compound] results in increased expression of FABP5 mRNA (PMID 28628672)
- [INS protein co-treated with Dexamethasone co-treated with 1-Methyl-3-isobutylxanthine co-treated with the compound] results in increased expression of FADS1 mRNA (PMID 28628672)
- [INS protein co-treated with Dexamethasone co-treated with 1-Methyl-3-isobutylxanthine co-treated with the compound co-treated with bisphenol F] results in increased expression of FADS2 mRNA (PMID 28628672)

Compound: Indomethacin (MeSH D007213)
